Organism: Escherichia coli K-12 MG1655
EC: 6.2.1.5
General function: Involved in ATP binding
Specific function: ATP + succinate + CoA = ADP + phosphate + succinyl-CoA

Reactions
Succinyl-CoA + Adenosine diphosphate + Phosphate + ADP => Adenosine triphosphate + Coenzyme A + Succinic acid

Metabolites
Adenosine triphosphate; ADP; Coenzyme A; Inorganic phosphate; Itaconic acid; Phosphate; Succinic acid; Succinyl-CoA

Gene Ontology
Function: adenyl nucleotide binding; adenyl ribonucleotide binding; ATP binding; binding; catalytic activity; nucleoside binding; purine nucleoside binding
Process: metabolic process

References
PMID 9278503, PMID 3002435, PMID 9917402, PMID 16738553, PMID 10625475, PMID 9298646, PMID 8905232, PMID 8144675

Protein: Succinyl-CoA ligase [ADP-forming] subunit beta (sucC, b0728, UniProt P0A836); also called Succinyl-CoA synthetase subunit beta, SCS-beta